TreR regulon
Macrococcus caseolyticus JCSC5402, RegPrecise 3

Biological process: Trehalose utilization
Effector: Trehalose-6-phosphate
Regulator family: GntR/Others
Regulator locus tag: MCCL_1936
Regulog: TreR - Staphylococcaceae
Regulator type: Transcription factor
Regulation mode: repressor
Size: 2 genes in 1 operons
Method: comparative genomics reconstruction; positions are relative to the first gene's start codon

Regulated operons:
Operon treA-treR
  Site: ACAACTTGTAAATACATGTTGT at -65 (score 5.7)
  treA (MCCL_1937): trehalose-6-phosphate hydrolase
  treR (MCCL_1936): trehalose-6-phosphate-responsive transcriptional regulator
